Organism: Clostridium botulinum (strain Hall / ATCC 3502 / NCTC 13319 / Type A)

Sub-pathway: D-glyceraldehyde 3-phosphate and beta-D-fructose 6-phosphate from D-ribose 5-phosphate and D-xylulose 5-phosphate (non-oxidative stage)
Step 2 of 3: Transaldolase, gene tal (CBO1292), UniProt A5I1C9, EC 2.2.1.2
  D-sedoheptulose 7-phosphate + D-glyceraldehyde 3-phosphate = D-erythrose 4-phosphate + beta-D-fructose 6-phosphate [RHEA:17053]
  Location: Cytoplasm
  Evidence for the pathway: by sequence model

Pathway: pentose phosphate pathway (carbohydrate degradation) in Clostridium botulinum (strain Hall / ATCC 3502 / NCTC 13319 / Type A).
